Pathway figure: Redox Mechanisms in Neurodegeneration: From Disease Outcomes to Therapeutic Opportunities
Paper: Redox Mechanisms in Neurodegeneration: From Disease Outcomes to Therapeutic Opportunities. Juan I. Sbodio, et al. Antioxid Redox Signal. 2019 Apr 10;30(11):1450-1499. PMC6393771, F5

Caption: The reverse transsulfuration pathway. The reverse transsulfuration pathway is responsible for the transfer of sulfur from homocysteine, which in turn is derived from dietary methionine, to cysteine. Cysteine is synthesized from homocysteine by the action of CBS and CSE. CBS condenses serine and homocysteine to form cystathionine, which is acted on by CSE to produce cysteine and the gaseous signaling molecule, H2S. Both CBS and CSE can generate H2S from homocysteine. Cysteine can also be channeled into glutathione biosynthesis to maintain redox balance in cells. The availability of cysteine is the rate-limiting step for the synthesis of glutathione. CBS, cystathionine β-synthase; CSE, cystathionine γ-lyase; H2S, hydrogen sulfide. Color images are available online.
